Organism: Homo sapiens
Source: PhosphoSitePlus regulatory sites

Modified sites with a known effect (11):
- S132 phosphorylation: SSLRRHGsMVSLVSG | function: molecular association, regulation; intracellular localization; enzymatic activity, inhibited; protein conformation; activity, inhibited | process: exocytosis, altered | protein binding: COL4A3BP (induced) | note: reduced PtdIns(4)P binding affinity as  well as low ceramide transfer activity, E494R/N495K/P535R/E537K  mutations, recovery  of  both  PtdIns(4)P  binding  and  ceramide  transfer  activity.; intracellular GPBP multimerization; regulates PI(4)P uptake;   inhibited exportation; CERT  SRM interacts  with  the  CERT PH  domain | PMID 17442665; 17591919; 19005213; 21285358; 28652409; 29541394; 29848549
- S135 phosphorylation: RRHGSMVsLVSGASG | function: molecular association, regulation; intracellular localization; activity, inhibited | note: reduced PtdIns(4)P binding affinity as  well as low ceramide transfer activity, E494R/N495K/P535R/E537K  mutations, recovery  of  both  PtdIns(4)P  binding  and  ceramide  transfer  activity.; Regulates de novo SM synthesis | PMID 28652409; 33347465
- S138 phosphorylation: GSMVSLVsGASGYSA | function: molecular association, regulation; activity, inhibited | note: reduced PtdIns(4)P binding affinity as  well as low ceramide transfer activity, E494R/N495K/P535R/E537K  mutations, recovery  of  both  PtdIns(4)P  binding  and  ceramide  transfer  activity. | PMID 28652409
- S141 phosphorylation: VSLVSGAsGYSATST | function: molecular association, regulation; activity, inhibited | note: reduced PtdIns(4)P binding affinity as  well as low ceramide transfer activity, E494R/N495K/P535R/E537K  mutations, recovery  of  both  PtdIns(4)P  binding  and  ceramide  transfer  activity. | PMID 28652409
- S144 phosphorylation: VSGASGYsATSTSSF | function: molecular association, regulation; activity, inhibited | note: reduced PtdIns(4)P binding affinity as  well as low ceramide transfer activity, E494R/N495K/P535R/E537K  mutations, recovery  of  both  PtdIns(4)P  binding  and  ceramide  transfer  activity. | PMID 28652409
- T146 phosphorylation: GASGYSAtSTSSFKK | function: molecular association, regulation; activity, inhibited | note: reduced PtdIns(4)P binding affinity as  well as low ceramide transfer activity, E494R/N495K/P535R/E537K  mutations, recovery  of  both  PtdIns(4)P  binding  and  ceramide  transfer  activity. | PMID 28652409
- S147 phosphorylation: ASGYSATsTSSFKKG | function: molecular association, regulation; activity, inhibited | note: reduced PtdIns(4)P binding affinity as  well as low ceramide transfer activity, E494R/N495K/P535R/E537K  mutations, recovery  of  both  PtdIns(4)P  binding  and  ceramide  transfer  activity. | PMID 28652409
- T148 phosphorylation: SGYSATStSSFKKGH | function: molecular association, regulation; activity, inhibited | note: reduced PtdIns(4)P binding affinity as  well as low ceramide transfer activity, E494R/N495K/P535R/E537K  mutations, recovery  of  both  PtdIns(4)P  binding  and  ceramide  transfer  activity. | PMID 28652409
- S149 phosphorylation: GYSATSTsSFKKGHS | function: molecular association, regulation; activity, inhibited | note: reduced PtdIns(4)P binding affinity as  well as low ceramide transfer activity, E494R/N495K/P535R/E537K  mutations, recovery  of  both  PtdIns(4)P  binding  and  ceramide  transfer  activity. | PMID 28652409
- S150 phosphorylation: YSATSTSsFKKGHSL | function: molecular association, regulation; activity, inhibited | note: reduced PtdIns(4)P binding affinity as  well as low ceramide transfer activity, E494R/N495K/P535R/E537K  mutations, recovery  of  both  PtdIns(4)P  binding  and  ceramide  transfer  activity. | PMID 28652409
- S315 phosphorylation: DYEEGPNsLINEEEF | function: activity, induced; molecular association, regulation; intracellular localization | process: chromatin organization, altered | protein binding: VAPA (induced) | note: enhances interaction, ER to Golgi transport of ceramide, punctate structures | PMID 24569996; 35409383

Protein: CERT1 (ceramide transporter 1)
Protein type: EC 2.7.11.9; KINASE; Kinase, protein; Lipid-binding; Protein kinase, Ser/Thr (non-receptor); Protein kinase, atypical
UniProt: Q9Y5P4
